Organism: Shewanella sediminis (strain HAW-EB3)

Sub-pathway: L-seryl-tRNA(Sec) from L-serine and tRNA(Sec)
Step 1 of 1: Serine--tRNA ligase, gene serS (Ssed_2131), UniProt A8FV67, EC 6.1.1.11
  tRNA(Ser) + L-serine + ATP = L-seryl-tRNA(Ser) + AMP + diphosphate + H(+) [RHEA:12292]
  tRNA(Sec) + L-serine + ATP = L-seryl-tRNA(Sec) + AMP + diphosphate + H(+) [RHEA:42580]
  Location: Cytoplasm
  Evidence for the pathway: by sequence model

Pathway: selenocysteinyl-tRNA(Sec) biosynthesis (aminoacyl-trna biosynthesis) in Shewanella sediminis (strain HAW-EB3).
